One subsystem of Human-GEM, a genome-scale metabolic model of Homo sapiens: 94 reactions and 122 genes.

1. retinol: NADP+ oxidoreductase, EC 1.1.1.300
   NADP+ + retinol -> H+ + NADPH + retinal  (endoplasmic reticulum)
   Genes: RDH11 or DHRS9 or RDH8 or RDH10 or RDH12 or DHRS3

2. retinal:NAD+ oxidoreductase, EC 1.2.1.36
   H2O + NAD+ + retinal -> 2 H+ + NADH + retinoate  (endoplasmic reticulum)
   Genes: ALDH1A2 or ALDH1A1

3. unspecific monooxygenase (retinoate), EC 1.14.14.1
   H+ + NADPH + O2 + retinoate -> 18-hydroxy-all-trans-retinoate + H2O + NADP+  (endoplasmic reticulum)
   Genes: CYP3A43 or CYP2D6 or CYP3A5 or CYP2C18 or CYP2E1 or CYP2J2 or CYP1B1 or CYP2C9 or CYP2C8 or CYP1A1 or CYP1A2 or CYP4B1 or CYP2U1 or CYP3A4 or CYP3A7 or CYP2C19 or CYP2S1 or CYP4F11 or CYP4Z1 or CYP4F12 or CYP4F8 or CYP2B6 or CYP2F1 or CYP2A13 or CYP2A7 or CYP2A6
   Evidence: PMID 12091498, 10823918

4. 9-cis-retinoate to retinoate conversion
   9-cis-retinoate <-> retinoate  (endoplasmic reticulum)
   Evidence: PMID 9647871

5. 13-cis-retinoate to retinoate conversion
   13-cis-retinoate <-> retinoate  (endoplasmic reticulum)
   Evidence: PMID 9647871

6. retinal dehydrogenase (13-cis-retinal to retinoate), EC 1.2.1.36
   13-cis-retinal + H2O + NAD+ <-> 2 H+ + NADH + retinoate  (endoplasmic reticulum)
   Genes: ALDH1A2 or ALDH1A1
   Evidence: PMID 10559215

7. cytochrome P450 (retinoate), EC 1.14.-.-
   H+ + NADPH + O2 + retinoate -> 4-hydroxy-all-trans-retinoate + H2O + NADP+  (endoplasmic reticulum)
   Genes: CYP26A1 or CYP26B1 or CYP26C1 or CYP3A4 or CYP3A5 or CYP3A7 or CYP2C8 or CYP2C9 or CYP2C18
   Evidence: PMID 14532297

8. cytochrome P450 (4-hydroxy-all-trans-retinoate), EC 1.14.-.-
   4-hydroxy-all-trans-retinoate + H+ + NADPH + O2 -> 4-oxo-all-trans-retinoate + 2 H2O + NADP+  (endoplasmic reticulum)
   Genes: CYP26A1 or CYP26B1 or CYP26C1 or CYP3A7
   Evidence: PMID 14532297
   Note: CYP26A1 forms 4-oxo-retinoate from (4R)-4-hydroxy-retinoate only (PMID:23071109).

9. glucuronosyltransferase (4-hydroxy-all-trans-retinoate), EC 2.4.1.17
   4-hydroxy-all-trans-retinoate + UDP-glucuronate -> H+ + rac-4-hydroxy-4-O-(beta-D-glucuronide)-all-trans-retinoate + UDP  (endoplasmic reticulum)
   Genes: UGT2B10 or UGT2A3 or UGT2B28 or UGT3A1 or UGT2B4 or UGT1A6 or UGT3A2 or UGT2B7 or UGT2A1 or UGT2B15 or UGT2B17 or UGT2B11 or UGT1A5 or UGT1A9 or UGT1A1 or UGT1A8 or UGT1A10 or UGT1A3 or UGT1A7 or UGT1A4

10. glucuronosyltransferase (retinoate), EC 2.4.1.17
   retinoate + UDP-glucuronate -> retinoyl-glucuronide + UDP  (endoplasmic reticulum)
   Genes: UGT1A1 or UGT1A8 or UGT1A10

11. cytochrome P450 (retinal), EC 1.14.14.1
   H+ + NADPH + O2 + retinal -> 4-OH-retinal + H2O + NADP+  (endoplasmic reticulum)
   Genes: CYP1A2
   Evidence: PMID 9647871

12. retinol binding protein (retinal)
   retinal -> 9-cis-retinal  (endoplasmic reticulum)
   Genes: RBP2 or RBP1
   Evidence: PMID 9647871

13. retinal dehydrogenase (9-cis-retinal), EC 1.2.1.36
   9-cis-retinal + H2O + NAD+ <-> 9-cis-retinoate + 2 H+ + NADH  (endoplasmic reticulum)
   Genes: ALDH1A2 or ALDH1A1
   Evidence: PMID 11007799, 11279029, 10559215

14. cytochrome P450 (9-cis-retinoate), EC 1.14.-.-
   9-cis-retinoate + H+ + NADPH + O2 -> H2O + NADP+ + 4-hydroxy-9-cis-retinoate  (endoplasmic reticulum)
   Genes: CYP2C9 or CYP2C8 or CYP3A4 or CYP3A7 or CYP26A1 or CYP26C1
   Evidence: PMID 11911845, 29476041, 14532297

15. cytochrome P450 (4-hydroxy-9-cis-retinoate), EC 1.14.-.-
   H+ + NADPH + O2 + 4-hydroxy-9-cis-retinoate -> 4-oxo-9-cis-retinoate + 2 H2O + NADP+  (endoplasmic reticulum)
   Genes: CYP2C9 or CYP2C8 or CYP3A4 or CYP26C1
   Evidence: PMID 11911845, 14532297
   Note: CYP26C1 is the enzyme curated for this step (RHEA:75855, PMID:14532297); the other isoforms rest on correlation with CYP activities in human liver microsomes (PMID:11911845).

16. glucuronosyltransferase (4-oxo-9-cis-retinoate), EC 2.4.1.17
   4-oxo-9-cis-retinoate + UDP-glucuronate -> 4-oxo-9-cis-retinoyl-beta-glucuronide + UDP  (endoplasmic reticulum)
   Genes: UGT2B10 or UGT2A3 or UGT2B28 or UGT3A1 or UGT2B4 or UGT1A6 or UGT3A2 or UGT2B7 or UGT2A1 or UGT2B15 or UGT2B17 or UGT2B11 or UGT1A5 or UGT1A9 or UGT1A1 or UGT1A8 or UGT1A10 or UGT1A3 or UGT1A7 or UGT1A4
   Evidence: PMID 8295481

17. glucuronosyltransferase (9-cis-retinoate), EC 2.4.1.17
   9-cis-retinoate + UDP-glucuronate -> 9-cis-retinoyl-beta-D-glucuronide + UDP  (endoplasmic reticulum)
   Genes: UGT2B10 or UGT2A3 or UGT2B28 or UGT3A1 or UGT2B4 or UGT1A6 or UGT3A2 or UGT2B7 or UGT2A1 or UGT2B15 or UGT2B17 or UGT2B11 or UGT1A5 or UGT1A9 or UGT1A1 or UGT1A8 or UGT1A10 or UGT1A3 or UGT1A7 or UGT1A4
   Evidence: PMID 8295481

18. cytochrome P450 (9-cis-retinal), EC 1.14.14.1
   9-cis-retinal + H+ + NADPH + O2 -> 4-OH-9-cis-retinal + H2O + NADP+  (endoplasmic reticulum)
   Genes: CYP1A2
   Evidence: PMID 9647871

19. cytochrome P450 (4-OH-9-cis-retinal), EC 1.14.14.1
   4-OH-9-cis-retinal + H+ + NADPH + O2 -> 4-oxo-9-cis-retinal + 2 H2O + NADP+  (endoplasmic reticulum)
   Genes: CYP1A2

20. 13-cis-retinal to retinal conversion
   13-cis-retinal <-> retinal  (endoplasmic reticulum)
   Evidence: PMID 9647871

21. retinol:NAD+ oxidoreductase, EC 1.1.1.1, 1.1.1.105
   NAD+ + retinol -> H+ + NADH + retinal  (endoplasmic reticulum)
   Genes: HSD17B6 or RDH5 or SDR16C5 or ADH6 or ADH1A or ADH7 or ADH1B or ADH5 or ADH4 or ADH1C

22. cytochrome P450 (retinol to 4-hydroxyvitamin A1), EC 1.14.-.-
   H+ + NADPH + O2 + retinol -> 4-hydroxyvitamin A1 + H2O + NADP+  (endoplasmic reticulum)
   Genes: CYP26B1
   Evidence: PMID 9581846

23. 9-cis-retinol:NAD+ oxidoreductase, EC 1.1.1.105
   9-cis-retinal + H+ + NADH <-> 9-cis-retinol + NAD+  (cytosol)
   Genes: HSD17B6 or RDH5 or RDH16 or RLBP1 or DHRS4 or DHRS4L2 or ADH4 or RBP3

24. cytochrome P450 (9-cis-retinal), EC 1.14.14.1
   9-cis-retinal + H+ + NADPH + O2 -> 4-OH-9-cis-retinal + H2O + NADP+  (cytosol)
   Genes: CYP1A2
   Evidence: PMID 9647871

25. cytochrome P450 (4-OH-9-cis-retinal), EC 1.14.14.1
   4-OH-9-cis-retinal + H+ + NADPH + O2 -> 4-oxo-9-cis-retinal + 2 H2O + NADP+  (cytosol)
   Genes: CYP1A2

26. 9,13-cis-retinoate to 9-cis-retinoate conversion, EC 5.-.-.-
   9,13-cis-retinoate <-> 9-cis-retinoate  (cytosol)
   Evidence: PMID 9380738

27. 9-cis-retinoate to retinoate conversion
   9-cis-retinoate <-> retinoate  (cytosol)
   Evidence: PMID 9647871

28. unspecific monooxygenase (retinoate), EC 1.14.14.1
   H+ + NADPH + O2 + retinoate -> 18-hydroxy-all-trans-retinoate + H2O + NADP+  (cytosol)
   Genes: CYP3A43 or CYP2D6 or CYP3A5 or CYP2C18 or CYP2E1 or CYP2J2 or CYP1B1 or CYP2C9 or CYP2C8 or CYP1A1 or CYP1A2 or CYP4B1 or CYP3A4 or CYP3A7 or CYP2C19 or CYP2S1 or CYP4F11 or CYP4Z1 or CYP4F12 or CYP4F8 or CYP2B6 or CYP2F1 or CYP2A13 or CYP2A7 or CYP2A6
   Evidence: PMID 12091498, 10823918

29. 13-cis-retinoate to retinoate conversion
   13-cis-retinoate <-> retinoate  (cytosol)
   Evidence: PMID 9647871

30. cytochrome P450 (retinoate), EC 1.14.-.-
   H+ + NADPH + O2 + retinoate -> 4-hydroxy-all-trans-retinoate + H2O + NADP+  (cytosol)
   Genes: CYP26A1 or CYP26B1 or CYP26C1 or CYP3A4 or CYP3A5 or CYP3A7 or CYP2C8 or CYP2C9 or CYP2C18
   Evidence: PMID 22020119, 11093772, 10484078, 14532297

31. cytochrome P450 (4-hydroxy-all-trans-retinoate), EC 1.14.-.-
   4-hydroxy-all-trans-retinoate + H+ + NADPH + O2 -> 4-oxo-all-trans-retinoate + 2 H2O + NADP+  (cytosol)
   Genes: CYP26A1 or CYP26B1 or CYP26C1 or CYP3A7
   Evidence: PMID 14532297
   Note: CYP26A1 forms 4-oxo-retinoate from (4R)-4-hydroxy-retinoate only (PMID:23071109).

32. 4-oxo-13-cis-retinoate to 4-oxo-all-trans-retinoate conversion
   4-oxo-13-cis-retinoate <-> 4-oxo-all-trans-retinoate  (cytosol)
   Evidence: PMID 1599515, 6120808
   Note: The isomerisation is documented in rat in vivo (PMID:1599515); whether it occurs in human, or is an artefact of analysis, is not resolved (PMID:6120808).

33. glucuronosyltransferase (4-hydroxy-all-trans-retinoate), EC 2.4.1.17
   4-hydroxy-all-trans-retinoate + UDP-glucuronate -> H+ + rac-4-hydroxy-4-O-(beta-D-glucuronide)-all-trans-retinoate + UDP  (cytosol)
   Genes: UGT2B10 or UGT2A3 or UGT2B28 or UGT3A1 or UGT2B4 or UGT1A6 or UGT3A2 or UGT2B7 or UGT2A1 or UGT2B15 or UGT2B17 or UGT2B11 or UGT1A5 or UGT1A9 or UGT1A1 or UGT1A8 or UGT1A10 or UGT1A3 or UGT1A7 or UGT1A4

34. retinoate reduction
   2 H+ + NADPH + retinoate <-> H2O + NADP+ + retinal  (cytosol)

35. retinal:NAD+ oxidoreductase, EC 1.2.1.36
   H2O + NAD+ + retinal -> 2 H+ + NADH + retinoate  (cytosol)
   Genes: ALDH1A2 or ALDH1A1 or ALDH1A3

36. retinoate activation
   ATP + CoA + retinoate -> AMP + PPi + retinoyl-CoA  (cytosol)

37. cytochrome P450 (retinal), EC 1.14.14.1
   H+ + NADPH + O2 + retinal -> 4-OH-retinal + H2O + NADP+  (cytosol)
   Genes: CYP1A2
   Evidence: PMID 9647871

38. all-trans-Retinal 11-cis-trans-isomerase
   retinal -> 11-cis-retinal  (cytosol)
   Genes: RBP2 or RBP1

39. 11-cis-retinol:NAD+ oxidoreductase, EC 1.1.1.105
   11-cis-retinal + H+ + NADH <-> 11-cis-retinol + NAD+  (cytosol)
   Genes: HSD17B6 or RDH5 or RDH16 or RLBP1 or DHRS4 or DHRS4L2 or RBP3

40. phosphatidylcholine:11-cis-retinol O-acyltransferase, EC 2.3.1.135
   11-cis-retinol + PC-LD pool -> 1-lysolecithin pool + 11-cis-retinyl ester  (cytosol)
   Genes: LRAT

41. Palmitoyl-CoA:retinol O-acyltransferase, EC 2.3.1.75, 2.3.1.76, 2.3.1.135
   11-cis-retinol + palmitoyl-CoA <-> 11-cis-retinyl-palmitate + CoA  (cytosol)
   Genes: DGAT2 or LRAT or AWAT2 or DGAT1 or AWAT1

42. 11-cis-retinol: NADP+ oxidoreductase, EC 1.1.1.105
   11-cis-retinal + H+ + NADPH <-> 11-cis-retinol + NADP+  (cytosol)
   Genes: HSD17B6 or RDH5 or RDH16 or RLBP1 or DHRS4 or DHRS4L2 or RBP3

43. all-trans-Retinol 11-cis-trans-isomerase
   11-cis-retinol <-> retinol  (cytosol)

44. retinol: NADP+ oxidoreductase, EC 1.1.1.300
   NADP+ + retinol -> H+ + NADPH + retinal  (cytosol)
   Genes: RDH11 or DHRS9 or RDH8 or RDH10 or RDH12 or DHRS3

45. 13-cis-retinal to retinal conversion
   13-cis-retinal <-> retinal  (cytosol)
   Evidence: PMID 9647871

46. APE hydrolysis
   APE + H+ + H2O <-> PE-LD pool + retinal  (cytosol)

47. A2PE-H2 hydrolysis
   A2PE-H2 + H2O <-> APE + H+ + retinal  (cytosol)

48. 9-cis-retinal to retinal conversion
   9-cis-retinal <-> retinal  (cytosol)

49. retinol:NAD+ oxidoreductase, EC 1.1.1.1, 1.1.1.105
   NAD+ + retinol -> H+ + NADH + retinal  (cytosol)
   Genes: HSD17B6 or RDH5 or SDR16C5 or ADH6 or ADH1A or ADH7 or ADH1B or ADH5 or ADH4 or ADH1C

50. cytochrome P450 (retinol to 4-oxoretinol), EC 1.14.-.-
   NADPH + O2 + retinol -> 4-oxoretinol + H+ + H2O + NADP+  (cytosol)
   Genes: CYP26A1

51. phosphatidylcholine:retinol O-acyltransferase, EC 2.3.1.135, 2.3.1.75
   PC-LD pool + retinol -> 1-lysolecithin pool + retinyl-ester  (cytosol)
   Genes: DGAT2 or RBP2 or RBP1 or LRAT or AWAT2 or DGAT1

52. carboxylesterase (retinyl-ester), EC 3.1.1.1, 3.1.1.3
   H2O + retinyl-ester -> H+ + retinol + fatty acid pool  (cytosol)
   Genes: PNPLA4 or LIPE or PNPLA3 or LIPG or AADAC or DAGLA or RBP4 or CES5A or DAGLB or LIPC or CEL or CES3 or CES2 or PNLIP or PNPLA2 or LIPF or PNLIPRP1 or CES1 or PNLIPRP3 or PNLIPRP2

53. scavenger receptor class F (retinol), EC 4.2.1.-
   retinol -> anhydroretinol + H2O  (cytosol)
   Genes: SCARF2
   Evidence: PMID 9581846

54. cytochrome P450 (retinol to 4-hydroxyvitamin A1), EC 1.14.-.-
   H+ + NADPH + O2 + retinol -> 4-hydroxyvitamin A1 + H2O + NADP+  (cytosol)
   Genes: CYP26B1
   Evidence: PMID 9581846

55. retinol binding protein to 9-cis-retinol
   retinol -> 9-cis-retinol  (cytosol)
   Genes: RBP2 or RBP1

56. retinol binding protein to 13-cis-retinol
   retinol -> 13-cis-retinol  (cytosol)
   Genes: RBP2 or RBP1

57. retinol dehydrogenase (13-cis-retinal), EC 1.1.1.315
   13-cis-retinal + H+ + NADH <-> 13-cis-retinol + NAD+  (cytosol)
   Genes: RDH5

58. all-trans-retinyl ester acylhydrolase, 11-cis-retinol forming, EC 3.1.1.64
   H2O + retinyl-ester -> 11-cis-retinol + H+ + fatty acid pool  (cytosol)
   Genes: RPE65

59. cytochrome P450 (9-cis-retinoate), EC 1.14.-.-
   9-cis-retinoate + H+ + NADPH + O2 -> H2O + NADP+ + 4-hydroxy-9-cis-retinoate  (cytosol)
   Genes: CYP2C9 or CYP2C8 or CYP3A4 or CYP3A7 or CYP26A1 or CYP26C1
   Evidence: PMID 11911845, 29476041, 14532297

60. cytochrome P450 (4-hydroxy-9-cis-retinoate), EC 1.14.-.-
   H+ + NADPH + O2 + 4-hydroxy-9-cis-retinoate -> 4-oxo-9-cis-retinoate + 2 H2O + NADP+  (cytosol)
   Genes: CYP2C9 or CYP2C8 or CYP3A4 or CYP26C1
   Evidence: PMID 11911845, 14532297
   Note: CYP26C1 is the enzyme curated for this step (RHEA:75855, PMID:14532297); the other isoforms rest on correlation with CYP activities in human liver microsomes (PMID:11911845).

61. glucuronosyltransferase (4-oxo-9-cis-retinoate), EC 2.4.1.17
   4-oxo-9-cis-retinoate + UDP-glucuronate <-> 4-oxo-9-cis-retinoyl-beta-glucuronide + UDP  (cytosol)
   Genes: UGT2B10 or UGT2A3 or UGT2B28 or UGT3A1 or UGT2B4 or UGT1A6 or UGT3A2 or UGT2B7 or UGT2A1 or UGT2B15 or UGT2B17 or UGT2B11 or UGT1A5 or UGT1A9 or UGT1A1 or UGT1A8 or UGT1A10 or UGT1A3 or UGT1A7 or UGT1A4
   Evidence: PMID 8295481

62. 4-oxo-9-cis-retinoate reduction, EC 1.1.1.-
   4-oxo-9-cis-retinoate + H+ + NADPH <-> 9-cis-4-oxo-13,14-dihydro-retinoate + NADP+  (cytosol)
   Genes: HTATIP2 or MDH1B or RDH12 or CBR4 or CTBP1 or RDH13 or BDH2 or HSD11B1L or SDR9C7 or SDR16C5 or HSD11B2 or SDR42E2 or SDR42E1 or WWOX or AKR1C1 or ADH5 or AKR1B10 or HSD17B11 or AKR1C4 or HSD17B8 or AKR1B15 or RDH14
   Evidence: PMID 12117568

63. glucuronosyltransferase (9-cis-retinoate), EC 2.4.1.17
   9-cis-retinoate + UDP-glucuronate -> 9-cis-retinoyl-beta-D-glucuronide + UDP  (cytosol)
   Genes: UGT2B10 or UGT2A3 or UGT2B28 or UGT3A1 or UGT2B4 or UGT1A6 or UGT3A2 or UGT2B7 or UGT2A1 or UGT2B15 or UGT2B17 or UGT2B11 or UGT1A5 or UGT1A9 or UGT1A1 or UGT1A8 or UGT1A10 or UGT1A3 or UGT1A7 or UGT1A4
   Evidence: PMID 8295481

64. retinal dehydrogenase (13-cis-retinal to 13-cis-retinoate), EC 1.2.1.36
   13-cis-retinal + H2O + NAD+ <-> 13-cis-retinoate + 2 H+ + NADH  (cytosol)
   Genes: ALDH1A2 or ALDH1A1
   Evidence: PMID 10559215, 11007799

65. glucuronosyltransferase (13-cis-retinoate to 13-cis-retinoyl-glucuronide), EC 2.4.1.17
   13-cis-retinoate + UDP-glucuronate -> 13-cis-retinoyl-glucuronide + UDP  (cytosol)
   Genes: UGT2B10 or UGT2A3 or UGT2B28 or UGT3A1 or UGT2B4 or UGT1A6 or UGT3A2 or UGT2B7 or UGT2A1 or UGT2B15 or UGT2B17 or UGT2B11 or UGT1A5 or UGT1A9 or UGT1A1 or UGT1A8 or UGT1A10 or UGT1A3 or UGT1A7 or UGT1A4
   Evidence: PMID 10702251

66. cytochrome P450 (13-cis-retinoate to 4-hydroxy-13-cis-retinoate), EC 1.14.-.-
   13-cis-retinoate + H+ + NADPH + O2 -> H2O + NADP+ + 4-hydroxy-13-cis-retinoate  (cytosol)
   Genes: CYP3A4 or CYP2C8 or CYP3A7 or CYP2C9 or CYP2B6 or CYP2C19 or CYP3A5 or CYP26A1 or CYP26C1
   Evidence: PMID 11911845, 20421446, 25039756, 29476041
   Note: CYP1B1 and CYP4A11 had the lowest activities in a single-CYP screen (PMID:11911845) without later confirmation and are not included.

67. cytochrome P450 (4-hydroxy-13-cis-retinoate), EC 1.14.-.-
   H+ + NADPH + O2 + 4-hydroxy-13-cis-retinoate -> 4-oxo-13-cis-retinoate + 2 H2O + NADP+  (cytosol)
   Genes: CYP3A4 or CYP2C8 or CYP3A5 or CYP2C19 or CYP2B6 or CYP2C9
   Evidence: PMID 11911845, 25039756
   Note: Single-isoform evidence: recombinant CYP3A4, CYP2C8, CYP2C19, CYP3A5, CYP2C9 and CYP2B6 form 4-oxo-13-cis-retinoate from 13-cis-retinoate through the 4-hydroxy intermediate (PMID:25039756). CYP3A7 has data for the 4-hydroxylation only (PMID:11911845).

68. cytochrome P450 (13-cis-retinoate to 5,6-epoxy-13-cis-retinoate), EC 1.14.-.-
   13-cis-retinoate + H+ + NADPH + O2 -> 5,6-epoxy-13-cis-retinoate + H2O + NADP+  (cytosol)
   Genes: CYP26B1
   Evidence: PMID 11221542

69. glucuronosyltransferase (5,6-epoxy-13-cis-retinoate), EC 2.4.1.17
   5,6-epoxy-13-cis-retinoate + UDP-glucuronate -> rac-5,6-epoxy-retinoyl-beta-D-glucuronide + UDP  (cytosol)
   Genes: UGT2B10 or UGT2A3 or UGT2B28 or UGT3A1 or UGT2B4 or UGT1A6 or UGT3A2 or UGT2B7 or UGT2A1 or UGT2B15 or UGT2B17 or UGT2B11 or UGT1A5 or UGT1A9 or UGT1A1 or UGT1A8 or UGT1A10 or UGT1A3 or UGT1A7 or UGT1A4
   Evidence: PMID 10702251

70. cytochrome P450 (13-cis-retinoate to 5,8-epoxy-13-cis-retinoate), EC 1.14.-.-
   13-cis-retinoate + H+ + NADPH + O2 -> 5,8-epoxy-13-cis-retinoate + H2O + NADP+  (cytosol)
   Genes: CYP26B1
   Evidence: PMID 11221542

71. 13-cis-retinal oxidation
   13-cis-retinal + H2O + NADP+ <-> 13-cis-retinoate + 2 H+ + NADPH  (cytosol)

72. retinal dehydrogenase (13-cis-retinal to 13-cis-retinoate), EC 1.2.1.36
   13-cis-retinal + H2O + NAD+ <-> 13-cis-retinoate + 2 H+ + NADH  (endoplasmic reticulum)
   Genes: ALDH1A2 or ALDH1A1
   Evidence: PMID 10559215, 11007799

73. glucuronosyltransferase (13-cis-retinoate to 13-cis-retinoyl-beta-D-glucuronide), EC 2.4.1.17
   13-cis-retinoate + UDP-glucuronate -> 13-cis-retinoyl-beta-D-glucuronide + UDP  (endoplasmic reticulum)
   Genes: UGT2B10 or UGT2A3 or UGT2B28 or UGT3A1 or UGT2B4 or UGT1A6 or UGT3A2 or UGT2B7 or UGT2A1 or UGT2B15 or UGT2B17 or UGT2B11 or UGT1A5 or UGT1A9 or UGT1A1 or UGT1A8 or UGT1A10 or UGT1A3 or UGT1A7 or UGT1A4
   Evidence: PMID 10702251

74. cytochrome P450 (13-cis-retinoate to 4-hydroxy-13-cis-retinoate), EC 1.14.-.-
   13-cis-retinoate + H+ + NADPH + O2 -> H2O + NADP+ + 4-hydroxy-13-cis-retinoate  (endoplasmic reticulum)
   Genes: CYP3A4 or CYP2C8 or CYP3A7 or CYP2C9 or CYP2B6 or CYP2C19 or CYP3A5 or CYP26A1 or CYP26C1
   Evidence: PMID 11911845, 20421446, 25039756, 29476041
   Note: CYP1B1 and CYP4A11 had the lowest activities in a single-CYP screen (PMID:11911845) without later confirmation and are not included.

75. cytochrome P450 (4-hydroxy-13-cis-retinoate), EC 1.14.-.-
   H+ + NADPH + O2 + 4-hydroxy-13-cis-retinoate -> 4-oxo-13-cis-retinoate + 2 H2O + NADP+  (endoplasmic reticulum)
   Genes: CYP3A4 or CYP2C8 or CYP3A5 or CYP2C19 or CYP2B6 or CYP2C9
   Evidence: PMID 11911845, 25039756
   Note: Single-isoform evidence: recombinant CYP3A4, CYP2C8, CYP2C19, CYP3A5, CYP2C9 and CYP2B6 form 4-oxo-13-cis-retinoate from 13-cis-retinoate through the 4-hydroxy intermediate (PMID:25039756). CYP3A7 has data for the 4-hydroxylation only (PMID:11911845).

76. cytochrome P450 (13-cis-retinoate to 5,6-epoxy-13-cis-retinoate), EC 1.14.-.-
   13-cis-retinoate + H+ + NADPH + O2 -> 5,6-epoxy-13-cis-retinoate + H2O + NADP+  (endoplasmic reticulum)
   Genes: CYP26B1
   Evidence: PMID 11221542

77. glucuronosyltransferase (5,6-epoxy-13-cis-retinoate), EC 2.4.1.17
   5,6-epoxy-13-cis-retinoate + UDP-glucuronate -> rac-5,6-epoxy-retinoyl-beta-D-glucuronide + UDP  (endoplasmic reticulum)
   Genes: UGT2B10 or UGT2A3 or UGT2B28 or UGT3A1 or UGT2B4 or UGT1A6 or UGT3A2 or UGT2B7 or UGT2A1 or UGT2B15 or UGT2B17 or UGT2B11 or UGT1A5 or UGT1A9 or UGT1A1 or UGT1A8 or UGT1A10 or UGT1A3 or UGT1A7 or UGT1A4
   Evidence: PMID 10702251

78. glucuronosyltransferase (13-cis-retinoate to 13-cis-retinoyl-glucuronide), EC 2.4.1.17
   13-cis-retinoate + UDP-glucuronate -> 13-cis-retinoyl-glucuronide + UDP  (endoplasmic reticulum)
   Genes: UGT1A1 or UGT1A8 or UGT1A10

79. cytochrome P450 (13-cis-retinal), EC 1.14.-.-
   13-cis-retinal + H+ + NADPH + O2 -> 4-OH-13-cis-retinal + H2O + NADP+  (cytosol)
   Genes: CYP26A1
   Evidence: PMID 9647871

80. cytochrome P450 (13-cis-retinal), EC 1.14.-.-
   13-cis-retinal + H+ + NADPH + O2 -> 4-OH-13-cis-retinal + H2O + NADP+  (endoplasmic reticulum)
   Genes: CYP26A1
   Evidence: PMID 9647871

81. A2PE-H2 to A2PE conversion
   A2PE-H2 + FAD <-> A2PE + FADH2  (cytosol)

82. A2PE hydrolysis
   A2PE + H2O <-> H+ + N-retinylidene-N-retinylethanolamine + phosphatidate-LD-PE pool  (cytosol)

83. N-retinylidene-N-retinylethanolamine to iso-A2E(13-cis) conversion
   N-retinylidene-N-retinylethanolamine <-> iso-A2E(13-cis)  (cytosol)
   Evidence: PMID 10852960, 11756445

84. N-retinylidene-N-retinylethanolamine to iso-A2E(11-cis) conversion
   N-retinylidene-N-retinylethanolamine <-> iso-A2E(11-cis)  (cytosol)
   Evidence: PMID 11756445, 10852960

85. N-retinylidene-N-retinylethanolamine to iso-A2E(9-cis) conversion
   N-retinylidene-N-retinylethanolamine <-> iso-A2E(9-cis)  (cytosol)
   Evidence: PMID 10852960, 11756445

86. N-retinylidene-N-retinylethanolamine to iso-A2E(9,13-di-cis) conversion
   N-retinylidene-N-retinylethanolamine <-> iso-A2E(9,13-di-cis)  (cytosol)
   Evidence: PMID 11756445, 10852960

87. beta-carotene:oxygen 15,15'-oxidoreductase (bond-cleaving), EC 3.1.6.14
   beta-carotene + O2 -> 2 retinal  (cytosol)
   Genes: BCO1

88. all-trans-retinol dehydrogenase (NAD(+)) (retinol), EC 1.1.1.105
   NAD+ + retinol -> H+ + NADH + retinal  (nucleus)
   Genes: ADH4

89. retinal dehydrogenase (retinal), EC 1.2.1.36
   H2O + NAD+ + retinal -> 2 H+ + NADH + retinoate  (nucleus)
   Genes: ALDH1A3

90. alcohol dehydrogenase (9-cis-retinol), EC 1.1.1.315
   9-cis-retinol + NAD+ -> 9-cis-retinal + H+ + NADH  (nucleus)
   Genes: ADH4

91. alcohol dehydrogenase (20-HETE), EC 1.1.1.1
   20-HETE + NAD+ -> H+ + NADH + 20-oxo-(5Z,8Z,11Z,14Z)-eicosatetraenoate  (nucleus)
   Genes: ADH4

92. aldehyde dehydrogenase (NAD(+)) (20-oxo-(5Z,8Z,11Z,14Z)-eicosatetraenoate), EC 1.2.1.-
   H2O + NAD+ + 20-oxo-(5Z,8Z,11Z,14Z)-eicosatetraenoate -> 2 H+ + NADH + (5Z,8Z,11Z,14Z)-eicosatetraenedioate  (nucleus)
   Genes: ADH4

93. alcohol dehydrogenase (20-HETE), EC 1.1.1.-
   20-HETE + NAD+ -> H+ + NADH + 20-oxo-(5Z,8Z,11Z,14Z)-eicosatetraenoate  (cytosol)
   Genes: ADH4 or ADH5

94. aldehyde dehydrogenase (NAD(+)) (20-oxo-(5Z,8Z,11Z,14Z)-eicosatetraenoate), EC 1.2.1.-
   H2O + NAD+ + 20-oxo-(5Z,8Z,11Z,14Z)-eicosatetraenoate -> 2 H+ + NADH + (5Z,8Z,11Z,14Z)-eicosatetraenedioate  (cytosol)
   Genes: ADH4 or ADH5

Genes: RDH11, DHRS9, RDH8, RDH10, RDH12, DHRS3, HSD17B6, RDH5, SDR16C5, ADH6, ADH1A, ADH7, ADH1B, ADH5, ADH4, ADH1C, CYP26A1, DGAT2, RBP2, RBP1, LRAT, AWAT2, DGAT1, PNPLA4, LIPE, PNPLA3, LIPG, AADAC, DAGLA, RBP4, CES5A, DAGLB, LIPC, CEL, CES3, CES2, PNLIP, PNPLA2, LIPF, PNLIPRP1, CES1, PNLIPRP3, PNLIPRP2, RPE65, RDH16, RLBP1, DHRS4, DHRS4L2, RBP3, SCARF2, CYP26B1, ALDH1A2, ALDH1A1, ALDH1A3, CYP1A2, CYP3A43, CYP2D6, CYP3A5, CYP2C18, CYP2E1, CYP2J2, CYP1B1, CYP2C9, CYP2C8, CYP1A1, CYP4B1, CYP3A4, CYP3A7, CYP2C19, CYP2S1, CYP4F11, CYP4Z1, CYP4F12, CYP4F8, CYP2B6, CYP2F1, CYP2A13, CYP2A7, CYP2A6, CYP2U1, CYP26C1, UGT2B10, UGT2A3, UGT2B28, UGT3A1, UGT2B4, UGT1A6, UGT3A2, UGT2B7, UGT2A1, UGT2B15, UGT2B17, UGT2B11, UGT1A5, UGT1A9, UGT1A1, UGT1A8, UGT1A10, UGT1A3, UGT1A7, UGT1A4, HTATIP2, MDH1B, CBR4, CTBP1, RDH13, BDH2, HSD11B1L, SDR9C7, HSD11B2, SDR42E2, SDR42E1, WWOX, AKR1C1, AKR1B10, HSD17B11, AKR1C4, HSD17B8, AKR1B15, RDH14, AWAT1, BCO1

Subsystem: Retinol metabolism